Pathway: L-arginine biosynthesis
Organism: Metallosphaera sedula (strain ATCC 51363 / DSM 5348 / JCM 9185 / NBRC 15509 / TH2)

Class: Amino-acid biosynthesis

Member: [LysW]-aminoadipate/[LysW]-glutamate kinase, gene lysZ (Msed_0165), UniProt A4YD40, EC 2.7.2.17, 2.7.2.19
  [amino-group carrier protein]-C-terminal-N-(1,4-dicarboxybutan-1-yl)-L-glutamine + ATP = [amino-group carrier protein]-C-terminal-N-(1-carboxy-5-phosphooxy-5-oxopentan-1-yl)-L-glutamine + ADP [RHEA:41944]
  [amino-group carrier protein]-C-terminal-gamma-(L-glutamyl)-L-glutamate + ATP = [amino-group carrier protein]-C-terminal-gamma-(5-phospho-L-glutamyl)-L-glutamate + ADP [RHEA:52632]
  Location: Cytoplasm
  Function: Involved in both the arginine and lysine biosynthetic pathways. Phosphorylates the LysW-bound precursors glutamate (for arginine biosynthesis), respectively alpha-aminoadipate (for lysine biosynthesis).
  Evidence for the pathway: by sequence model

Sub-pathway: carbamoyl phosphate from bicarbonate
Step 1 of 1: Carbamoyl phosphate synthase small chain, gene carA (Msed_1989), UniProt A4YI77, EC 6.3.5.5
  hydrogencarbonate + L-glutamine + 2 ATP + H2O = carbamoyl phosphate + L-glutamate + 2 ADP + phosphate + 2 H(+) [RHEA:18633]
  L-glutamine + H2O = L-glutamate + NH4(+) [RHEA:15889]
  Evidence for the pathway: by sequence model

Sub-pathway: L-arginine from L-ornithine and carbamoyl phosphate
Step 2 of 3: Argininosuccinate synthase, gene argG (Msed_1987), UniProt A4YI75, EC 6.3.4.5
  L-citrulline + L-aspartate + ATP = 2-(N(omega)-L-arginino)succinate + AMP + diphosphate + H(+) [RHEA:10932]
  Location: Cytoplasm
  Evidence for the pathway: by sequence model
